Curated model of A. baumannii ATCC 19606 (BioModels MODEL2406250008): Fatty acid biosynthesis; rn00253 Tetracycline biosynthesis; rn00254 Aflatoxin biosynthesis; rn00620 Pyruvate metabolism; rn00640 Propanoate metabolism; rn00720 Carbon fixation pathways in prokaryotes; rn01100 Metabolic pathways; rn01110 Biosynthesis of secondary metabolites; rn01120 Microbial metabolism in diverse environments; rn01200 Carbon metabolism; rn01212 Fatty acid metabolism
Organism: Acinetobacter baumannii ATCC 19606 = CIP 70.34 = JCM 6841
1 reaction and 6 genes.

reaction | equation | compartment | EC | gene rule | PMID
R00742: Acetyl-CoA:carbon-dioxide ligase (ADP-forming) | Acetyl-CoA + ATP + HCO3- => Malonyl-CoA + ADP + Orthophosphate | cytoplasm | 6.4.1.2 | (PROKKA_02610 or PROKKA_01722 or PROKKA_02609 or PROKKA_00534) and (PROKKA_03741 or PROKKA_02609 or PROKKA_03601) | -

Genes: PROKKA_02610, PROKKA_01722, PROKKA_02609, PROKKA_00534, PROKKA_03741, PROKKA_03601